Pathway: arachidonate metabolism
Organism: Plexaura homomalla (Black sea rod)

Class: Lipid metabolism

Member: Allene oxide synthase-lipoxygenase protein, UniProt O16025, EC 4.2.1.-, 1.13.11.40
  (5Z,8Z,11Z,14Z)-eicosatetraenoate + O2 => (8R)-hydroperoxy-(5Z,9E,11Z,14Z)-eicosatetraenoate [RHEA:14985] PMID:10559269, PMID:9302294
  (8R)-hydroperoxy-(5Z,9E,11Z,14Z)-eicosatetraenoate => 8,9-epoxy-(5Z,9E,11Z,14Z)-eicosatetraenoate + H2O [RHEA:51344] PMID:10559269, PMID:29909837, PMID:9302294
  (5Z,8Z,11Z,14Z,17Z)-eicosapentaenoate + O2 => (8R)-hydroperoxy-(5Z,9E,11Z,14Z,17Z)-eicosapentaenoate [RHEA:51412] PMID:10559269
  (4Z,7Z,10Z,13Z,16Z,19Z)-docosahexaenoate + O2 => 10-hydroperoxy-(4Z,7Z,11E,13Z,16Z,19Z)-docosahexaenoate [RHEA:51340] PMID:10559269
  (8Z,11Z,14Z)-eicosatrienoate + O2 => (8R)-hydroperoxy-(9E,11Z,14Z)-eicosatrienoate [RHEA:51324] PMID:10559269
  (8Z,11Z,14Z)-eicosatrienoate + O2 => 10-hydroperoxy-(8Z,11Z,14Z)-eicosatrienoate [RHEA:51328] PMID:10559269
  (8Z,11Z,14Z)-eicosatrienoate + O2 => 11-hydroperoxy-(8Z,12E,14Z)-eicosatrienoate [RHEA:51332] PMID:10559269
  Cofactors: Ca(2+), Fe cation, heme
  Regulation: Lipoxygenase activity is stimulated by calcium, sodium, lithium and potassium ions. Calcium binding promotes interaction with membranes and thus facilitates access to substrates.
  Location: Cytoplasm. Membrane; Peripheral membrane protein
